Left side:
- 2-methylsulfanyl-N(6)-(Delta(2)-isopentenyl)adenosine in tRNA: GENERIC:12346; reactive part 2-methylthio-N(6)-(dimethylallyl)adenosine residue (CHEBI:62866)
- NADPH [NADPH(4−)]: CHEBI:57783; formula C21H26N7O17P3, charge -4; SMILES NC(=O)C1=CN([C@@H]2O[C@H](COP(=O)([O-])OP(=O)([O-])OC[C@H]3O[C@@H](n4cnc5c(N)ncnc54)[C@H](OP(=O)([O-])[O-])[C@@H]3O)[C@@H](O)[C@H]2O)C=CC1
- O2 [dioxygen]: CHEBI:15379; formula O2, charge 0; SMILES O=O
- H(+) [hydron]: CHEBI:15378; formula H, charge 1; SMILES [H+]
Right side:
- 2-methylsulfanyl-N(6)-(cis-4-hydroxy-Delta(2)-isopentenyl)adenosine in tRNA: GENERIC:12347; reactive part 2-methylthio-N(6)-(cis-4-hydroxy-dimethylallyl)adenosine residue (CHEBI:62836)
- NADP(+) [NADP(3−)]: CHEBI:58349; formula C21H25N7O17P3, charge -3; SMILES NC(=O)c1ccc[n+]([C@@H]2O[C@H](COP(=O)([O-])OP(=O)([O-])OC[C@H]3O[C@@H](n4cnc5c(N)ncnc54)[C@H](OP(=O)([O-])[O-])[C@@H]3O)[C@@H](O)[C@H]2O)c1
- H2O [water]: CHEBI:15377; formula H2O, charge 0; SMILES O
Reaction SMILES (left to right): *C[C@H]1O[C@@H](N2C=NC3=C(NCC=C(C)C)N=C(SC)N=C32)[C@H](O)[C@@H]1O*.NC(=O)C1=CN([C@@H]2O[C@H](COP(=O)([O-])OP(=O)([O-])OC[C@H]3O[C@@H](N4C=NC5=C4N=CN=C5N)[C@H](OP(=O)([O-])[O-])[C@@H]3O)[C@@H](O)[C@H]2O)C=CC1.O=O.[H+]>>*C[C@H]1O[C@@H](N2C=NC3=C(NC/C=C(/C)CO)N=C(SC)N=C32)[C@H](O)[C@@H]1O*.NC(=O)C1=CC=C[N+]([C@@H]2O[C@H](COP(=O)([O-])OP(=O)([O-])OC[C@H]3O[C@@H](N4C=NC5=C4N=CN=C5N)[C@H](OP(=O)([O-])[O-])[C@@H]3O)[C@@H](O)[C@H]2O)=C1.[H]O[H]
Status: approved, chemically balanced.

Literature: PMID:17679698

These participants make up RHEA:36343: 2-methylsulfanyl-N(6)-(Delta(2)-isopentenyl)adenosine in tRNA + NADPH + O2 + H(+) = 2-methylsulfanyl-N(6)-(cis-4-hydroxy-Delta(2)-isopentenyl)adenosine in tRNA + NADP(+) + H2O
